Published model iMA945: Alanine and Aspartate Metabolism
Organism: an organism that the file does not name
8 reactions.
The model file names no subsystems; reactions are grouped by the subsystem or pathway that their identifiers have in BiGG, VMH, KEGG or MetaCyc, so a group may be only a fragment of its pathway.

reaction | equation | compartment | EC | gene rule | PMID
ALAR: alanine racemase | ala-L <-> ala-D | cytoplasm | 5.1.1.1 | - | -
DAAD: D-Amino acid dehydrogenase | ala-D + fad + h2o -> fadh2 + nh4 + pyr | cytoplasm | 1.4.99.1 | - | -
ALATA_L: L-alanine transaminase | akg + ala-L <-> glu-L + pyr | cytoplasm | 2.6.1.2 | - | -
ASPTA: aspartate transaminase | akg + asp-L <-> glu-L + oaa | cytoplasm | 2.6.1.1 | - | -
ASNN: L-asparaginase | asn-L + h2o -> asp-L + nh4 | cytoplasm | 3.5.1.1, 3.5.1.38, 3.5.5.4 | - | -
ASNS1: asparagine synthase (glutamine-hydrolysing) | asp-L + atp + gln-L + h2o -> amp + asn-L + glu-L + h + ppi | cytoplasm | 6.3.5.4 | - | -
ASNS2: asparagine synthetase | asp-L + atp + nh4 -> amp + asn-L + h + ppi | cytoplasm | 6.3.1.1, 6.3.5.4 | - | -
ASPT: L-aspartase | asp-L -> fum + nh4 | cytoplasm | 4.3.1.1 | - | -